Model illustrating the role of WDR3 in mediating cross-talk between ribosome biogenesis and p53-mediated cell cycle regulation
Ribosomal 18 S RNA Processing by the IGF-I-responsive WDR3 Protein Is Integrated with p53 Function in Cancer Cell Proliferation. Mary McMahon, et al. J Biol Chem. 2010 Jun 11;285(24):18309-18318. PMC2881756, FIGURE 7

Model illustrating the role of WDR3 in mediating cross-talk between ribosome biogenesis and p53-mediated cell cycle regulation. In cells expressing WDR3 (left panel), WDR3 gene expression is induced by the IGF-I signaling pathway, and the protein is localized to the nucleus where it is required for pre-rRNA processing of 18 S rRNA. Under these conditions, protein synthesis and cell cycle progression occur. In cells with suppressed WDR3 (right panel), defects in 18 S rRNA synthesis occur resulting in impaired 40 S ribosome biogenesis. As a result of impaired ribosome biogenesis (ribosomal stress), free rpL11 binds MDM2 allowing stabilization of p53. Under these conditions of impaired ribosome synthesis, p53 triggers cell cycle arrest at the G1/S checkpoint.

Possible Homo sapiens genes, matched automatically to the figure's text: WDR3, MDM2, RPL11
